PHF7: innate immunity interactions
Curated in InnateDB. Organism: Homo sapiens.

- APP interacts with PHF7 (physical association). protein array, PMID 21832049
- IKBKG interacts with PHF7 (physical association). protein array, PMID 20098747
- Phosphorylation of PHF7 by SRPK1 (phosphorylation reaction; SRPK1 as enzyme, PHF7 as enzyme target). protein kinase assay, PMID 23602568